Pathway figure: Lin28: Primal Regulator of Growth and Metabolism in Stem Cells
Paper: Lin28: Primal Regulator of Growth and Metabolism in Stem Cells. Ng Shyh-Chang, et al. Cell Stem Cell. ;12(4):395-406. PMC3652335, F2
Candidate Homo sapiens genes, from OCR of the figure and alias matching: SOX2, NANOG, TCF3, TUT7, TUT4, LIN28A, LIN28B, MYC, IGF2, HMGA1, HMGA2

Caption: The lin-4 homolog miR-125a/b represses both Lin28a and Lin28b during stem cell differentiation. The core pluripotency transcription factors Oct4, Sox2, Nanog and Tcf3 can activate Lin28a transcription in ESCs and iPSCs, whereas the growth regulator Myc and the inflammation-/stress-responsive NF-κB can transactivate Lin28b. A putative steroid hormone-activated nuclear receptor, conserved from C. elegans daf-12, might also regulate both Lin28a/b and let-7 expression. Downstream of Lin28a/b, the let-7 family represses a network of proto-oncogenes, including the insulin-PI3K-mTOR pathway, Ras, Myc, Hmga2, and the Igf2bp’s. At the same time, Lin28a can also directly bind to and regulate translation of mRNAs, including Igf2bp’s, Igf2, Hmga1, and mRNAs encoding metabolic enzymes, ribosomal peptides, and cell-cycle regulators. Together, this broad network of targets allows Lin28 to program both metabolism and growth to regulate self-renewal.
